HFE2: innate immunity interactions
Curated in InnateDB. Organism: Homo sapiens.

- BMP6 interacts with HFE2 (physical association). anti tag coimmunoprecipitation, PMID 19252486